Organism: Mycoplasmopsis pulmonis (strain UAB CTIP) (Mycoplasma pulmonis)

Sub-pathway: 5-phospho-alpha-D-ribose 1-diphosphate from D-ribose 5-phosphate (route I)
Step 1 of 1: Ribose-phosphate pyrophosphokinase, gene prs (MYPU_1270), UniProt Q98R83, EC 2.7.6.1
  D-ribose 5-phosphate + ATP = 5-phospho-alpha-D-ribose 1-diphosphate + AMP + H(+) [RHEA:15609]
  Cofactors: Mg(2+)
  Location: Cytoplasm
  Evidence for the pathway: by sequence model

Pathway: 5-phospho-alpha-D-ribose 1-diphosphate biosynthesis (metabolic intermediate biosynthesis) in Mycoplasmopsis pulmonis (strain UAB CTIP) (Mycoplasma pulmonis).
